Caption: Graphical summary of the microbial community associated with the sulfur cycle at the Porcelana hot spring. In the left panel, a dot plot was built using the gene counts of each sulfur pathway () for 8 different phyla and sulfur cycle steps. The size of the colored circle denotes abundance, and the color denotes the respective phylum. Temperature is shown on the Y-axis and sulfur cycle steps on the X-axis. The phylum names are written on the Y-axis, represented as a function of temperature and the sulfur cycle step where they appeared most relevant. The colored area denoting the most relevant Porcelana sulfur-associated bacteria (Pseudomonadota, Chloroflexota, and Cyanobacteriota) was hand-drawn behind the dots. In the central panel, concentrations of three sulfur species are shown based on field-measured concentrations (). In the right panel, the abundance level of photosynthesis-associated genes the of phyla Cyanobacteria, Chloroflexota, and Pseudomonadota. Temperature is shown on the Y-axis and concentration on the X-axis. * Based on data obtained from Alcamán-Arias et al. [].
Paper: Distribution and Activity of Sulfur-Metabolizing Bacteria along the Temperature Gradient in Phototrophic Mats of the Chilean Hot Spring Porcelana. Ricardo Konrad, et al. Microorganisms. 2023 Jul;11(7):1803. PMC10385741, F5
Pathway figure: Distribution and Activity of Sulfur-Metabolizing Bacteria along the Temperature Gradient in Phototrophic Mats of the Chilean Hot Spring Porcelana
